ZCCHC10 (Homo sapiens): relations recorded in Comparative Toxicogenomics Database
Pathway Commons computed the links between genes from records about chemicals. Many just mean that two genes share a chemical or a treatment in the cited papers.

ZCCHC10 has its state changed by AQP7 [PMID 11972053, 32406909]; AQP9 [PMID 11972053, 19341753, 32406909]; AS3MT [PMID 28537708, 32406909]; CTSL [PMID 23968587, 32406909]; GSTO1 [PMID 16930657, 32406909]; PNP [PMID 12928150, 19248796, 32406909]; SLCO1B1 [PMID 16479312, 32406909].
ZCCHC10 is affected by Gold [PMID 25523186]; acrylamide [PMID 28959563, 32763439]; all-trans-retinoic acid [PMID 21934132]; arsenite(3-) [PMID 32406909]; caffeine [PMID 35688186]; cobalt dichloride [PMID 19376846]; coumestrol [PMID 19167446]; cylindrospermopsin [PMID 24921660]; dicrotophos [PMID 28302478]; ethyl methanesulfonate [PMID 23649840]; hydrogen peroxide [PMID 18951874]; methyl methanesulfonate [PMID 23649840, 26011545]; nickel atom [PMID 25583101]; ozone [PMID 35430440]; progesterone [PMID 18070364]; theophylline [PMID 18951874]; urethane [PMID 28818685]; valproic acid [PMID 21427059, 23179753, 27188386]; vorinostat [PMID 22083351].
ZCCHC10 is in a complex with G3BP1.